Regulated entity: IL17A
Type: protein
Organism: Homo sapiens
Identifier: Q16552
Protein name: Interleukin-17A

Curated causal relations that act on it:
- T_cell_activation (phenotype) up-regulates the quantity of IL17A (indirect).
  Evidence (PMID 32454942; Homo sapiens, helper T-lymphocyte): interferon gamma- (IFNγ-) and interleukin-17- (IL-17-) secreting CD4+ T cells are believed to be the pathogenic initiators of MS [22], and in MS patients, the increased production of either IFNγ or IL-17 is associated with pathology
- NFKBIZ (NF-kappa-B inhibitor zeta) increases the expression of IL17A by transcriptional regulation.
  Evidence (PMID 20383124; Mus musculus, T-lymphocyte): In cooperation with RORγt and RORα, IκBζ enhances Il17a expression by binding directly to the regulatory region of the Il17a gene.
- RORC (Nuclear receptor ROR-gamma) up-regulates IL17A by transcriptional regulation.
  Evidence (PMID 16990136; Homo sapiens): We found that RORgt is required for the constitutive expression of IL-17 in intestinal lamina propria T cells and for the in vitro differentiation of Th17 cells from naive CD4+ T cells
- SMAD2/STAT3/EP300 (complex: STAT3, EP300, SMAD2) up-regulates IL17A by transcriptional regulation.
  Evidence (PMID 26194464; Homo sapiens): Thus, pSmad2L (Ser255) forms complex with p300 and STAT3 to bind to the proximal promoter of the Rorc and Il17a genes.
- Secukinumab (Cosentyx) (antibody) down-regulates the activity of IL17A by binding.
  Evidence (PMID 30793255; Homo sapiens): Secukinumab (Cosentyx®), a first-in-class fully human monoclonal antibody against interleukin-17A